Pathway figure: Targeting polyamine metabolism for cancer therapy and prevention
Paper: Targeting polyamine metabolism for cancer therapy and prevention. Tracy R. Murray-Stewart, et al. Biochem J. ;473(19):2937-2953. PMC5711482, Figure 1
Text mining of the figure suggests these Homo sapiens genes: PAOX, ADO, SMOX

Caption: ODC is the first rate-limiting step in polyamine biosynthesis and produces putrescine; AdoMetDC is also rate-limiting and its activity provides the aminopropyl donor for the synthesis of both spermidine and spermine; SMOX is an inducible FAD-dependent oxidase located in both the nucleus and the cytoplasm that can produce DNA damage by its production of H2O2; PAOX is generally a constitutively expressed, peroxisomal oxidase that is rate-limited by the availability of N1-acetylated polyamines; SSAT is an inducible enzyme that is critical for the maintenance of polyamine homeostasis and is implicated in the cytotoxic activity of several polyamine analogs; MTA is produced from decarboxylated S-adenosylmethionine by the activity of both spermidine and spermine synthases.
